erk and pi-3 kinase are necessary for collagen binding in corneal epithelia

Organism: Homo sapiens
Source: BioCarta (as imported by the Pathway Interaction Database) ecmpathway

Outcomes:
- actin filament stabilization: activators (+): ERK1 (MAPK3) {active}
- actin filament stabilization: activators (+): ERK2 (MAPK1) {active}
- actin filament polymerization: activators (+): Rho-Kinase Dia/Profilin
- actin filament polymerization: activators (+): PIP2/Gelsolin
- cell-matrix adhesion: activators (+): ECM/Integrin-alpha/Integrin-betaTalin/Calpain1/actin (active1)/p130cas/FAK/CSK/Paxillin/Vinculin/alp
- cell-matrix adhesion: activators (+): MLC (MLC1) {active}

Steps (the source gives no order; links and order are inferred where one step's product is used by another):

Step 1
Reaction: PI3K -> PI3K {active}
Enzyme or catalyst: ECM/Integrin-alpha/Integrin-betaTalin/Calpain1/actin/p130cas/FAK/CSK/Paxillin/Vinculin/alpha-actinin
Where:
  PI3K = complex of PI3K regulatory subunit polypeptide 1 (PIK3R1), phosphatidylinositol-4,5-bisphosphate 3-kinase (PIK3CA)
  PI3K {active} = complex of PI3K regulatory subunit polypeptide 1 (PIK3R1), phosphatidylinositol-4,5-bisphosphate 3-kinase (PIK3CA)
  ECM/Integrin-alpha/Integrin-betaTalin/Calpain1/actin/p130cas/FAK/CSK/Paxillin/Vinculin/alpha-actinin = complex of Zyxin, Integrin-beta (ITGB1), calpain 1 (mu/I) large subunit (CAPN1), CSK, FAK (PTK2), p130CAS (BCAR1), Integrin-alpha (ITGA1), Vinculin (VCL), Paxillin (PXN), Tensin (TNS1), Talin (TLN1), alpha-actinin, Actin (ACTA1), ECM
  alpha-actinin = any of ACTN3, ACTN1, ACTN2, ACTN4
  ECM = any of Laminin, Collagen, Fibronectin
  Laminin = any of laminin alpha 1 (LAMA1), laminin gamma 3 (LAMC3), laminin alpha 2 (LAMA2), laminin beta 1 (LAMB1), laminin gamma 1 (LAMC1), laminin beta 2 (LAMB2), laminin alpha 4 (LAMA4), laminin alpha 5 (LAMA5), laminin gamma 2 (LAMC2), laminin beta 3 (LAMB3), laminin alpha 3 (LAMA3)
Followed by: step 8, step 2

Step 2
Reaction: MEK1 (MAP2K1) -> MEK1 (MAP2K1) {active}
Enzyme or catalyst: PI3K {active}
Followed by: step 3, step 5

Step 3
Reaction: ERK1 (MAPK3) -> ERK1 (MAPK3) {active}
Enzyme or catalyst: MEK1 (MAP2K1) {active}
Followed by: step 4, actin filament stabilization

Step 4
Reaction: smooth-muscle-myosin-light-chain kinase (MYLK) -> smooth-muscle-myosin-light-chain kinase (MYLK) {active}
Enzyme or catalyst: ERK1 (MAPK3) {active}
Followed by: step 7

Step 5
Reaction: ERK2 (MAPK1) -> ERK2 (MAPK1) {active}
Enzyme or catalyst: MEK1 (MAP2K1) {active}
Followed by: step 6, actin filament stabilization

Step 6
Reaction: smooth-muscle-myosin-light-chain kinase (MYLK) -> smooth-muscle-myosin-light-chain kinase (MYLK) {active}
Enzyme or catalyst: ERK2 (MAPK1) {active}
Followed by: step 7

Step 7
Reaction: MLC (MLC1) -> MLC (MLC1) {active}
Enzyme or catalyst: smooth-muscle-myosin-light-chain kinase (MYLK) {active}
Followed by: cell-matrix adhesion

Step 8
Reaction: PIP2 -> PIP3
Enzyme or catalyst: PI3K {active}

Step 9
Reaction: SRC -> SRC {active}
Enzyme or catalyst: ECM/Integrin-alpha/Integrin-betaTalin/Calpain1/actin/p130cas/FAK/CSK/Paxillin/Vinculin/alpha-actinin
Followed by: step 10

Step 10
Reaction: ARHGAP5 -> ARHGAP5 {active}
Enzyme or catalyst: SRC {active}
Followed by: step 11

Step 11
Reaction: ARHA (RHOA) {active} -> ARHA (RHOA)
Enzyme or catalyst: ARHGAP5 {active}

Step 12
Reaction: mDIA (DIAPH1) -> mDIA (DIAPH1) {active}
Enzyme or catalyst: ARHA (RHOA) {active}
Followed by: step 13

Step 13: Complex assembly
Reaction: Profilin (PFN1) + mDIA (DIAPH1) {active} -> Rho-Kinase Dia/Profilin
Where:
  Rho-Kinase Dia/Profilin = complex of mDIA (DIAPH1), Profilin (PFN1)
Followed by: actin filament polymerization

Step 14
Reaction: ROCK1 -> ROCK1 {active}
Enzyme or catalyst: ARHA (RHOA) {active}
Followed by: step 15

Step 15
Reaction: MLC (MLC1) -> MLC (MLC1) {active}
Enzyme or catalyst: ROCK1 {active}
Followed by: cell-matrix adhesion

Step 16: Complex assembly
Reaction: GELSOLIN (GSN) + PIP2 -> PIP2/Gelsolin
Where:
  PIP2/Gelsolin = complex of GELSOLIN (GSN), PIP2
Followed by: actin filament polymerization

Step 17
Reaction: PIP2 -> IP3 + DAG
Enzyme or catalyst: PLC-gamma (PLCG1) {active}
Followed by: step 18

Step 18: Transport
Reaction: calcium -> calcium [cytoplasm]
Enzyme or catalyst: IP3

Participating genes (42): ACTA1, ACTN1, ACTN2, ACTN3, ACTN4, ARHGAP5, BCAR1, CAPN1, CSK, DIAPH1, GSN, ITGA1, ITGB1, LAMA1, LAMA2, LAMA3, LAMA4, LAMA5, LAMB1, LAMB2, LAMB3, LAMC1, LAMC2, LAMC3, MAP2K1, MAPK1, MAPK3, MLC1, MYLK, PFN1, PIK3CA, PIK3R1, PLCG1, PTK2, PXN, RHOA, ROCK1, SRC, TLN1, TNS1, VCL, ZYX